Activation, Mineralocorticoid Receptor leads to Increase, SREBF1
Key event relationship 3549, AOP-Wiki
Upstream event: Activation, Mineralocorticoid Receptor
Downstream event: Increase, SREBF1

Part of:
- Mineralocorticoid Receptor Activation Leading to Increased Body Mass Index (AOP 580)